GYPC (glycophorin C (Gerbich blood group))
Signalling relations curated in SPIKE. Organism: Homo sapiens.

Interacts with: MPP1 [PMID 9305870]